MNXR189265: xanthan lyase

Reaction: beta-D-mannosyl-(1->4)-beta-D-glucuronosyl-(1->2)-alpha-D-mannosyl-(1->3)-[xanthan polymer backbone] + D-mannose = beta-D-mannosyl-(1->4)-beta-D-glucuronosyl-(1->2)-alpha-D-mannosyl-(1->3)-[xanthan polymer backbone]
Not balanced or not checked.
Compounds:
- beta-D-mannosyl-(1->4)-beta-D-glucuronosyl-(1->2)-alpha-D-mannosyl-(1->3)-[xanthan polymer backbone] (MNXM1134292; metacycM:Deoxy-GlcA-Man-Xanthan-Backbone), C14H18O12*, charge -1, SMILES [*]O[C@H]1O[C@H](COC(C)=O)[C@@H](O)[C@H](O)[C@@H]1O[C@@H]1OC(C(=O)[O-])=C[C@H](O)[C@H]1O
- D-mannose (MNXM1364107; chebi:4208), C6H12O6, charge 0, SMILES OC[C@H]1OC(O)[C@@H](O)[C@@H](O)[C@@H]1O
- beta-D-mannosyl-(1->4)-beta-D-glucuronosyl-(1->2)-alpha-D-mannosyl-(1->3)-[xanthan polymer backbone] (MNXM1134901; metacycM:Xanthan-Side-Chain), C20H30O18*, charge -1, SMILES [*]O[C@H]1O[C@H](COC(C)=O)[C@@H](O)[C@H](O)[C@@H]1O[C@@H]1O[C@H](C(=O)[O-])[C@@H](O[C@@H]2O[C@H](CO)[C@@H](O)[C@H](O)[C@@H]2O)[C@H](O)[C@H]1O
EC numbers: 4.2.2.12 (xanthan lyase)

The same reaction in each source database:
- MetaCyc 4.2.2.12-RXN: beta-D-mannosyl-(1->4)-beta-D-glucuronosyl-(1->2)-alpha-D-mannosyl-(1->3)-[xanthan polymer backbone] => beta-D-mannosyl-(1->4)-beta-D-glucuronosyl-(1->2)-alpha-D-mannosyl-(1->3)-[xanthan polymer backbone] + D-mannopyranose
